Relations of Homo sapiens SMU1 in Comparative Toxicogenomics Database, through Pathway Commons

SMU1 is affected by 4,4'-sulfonyldiphenol [PMID 34186270]; Cuprizon [PMID 34122009]; N(alpha)-methyl-L-tryptophan [PMID 31054353]; benzatropine [PMID 34122009]; cyclosporin A [PMID 25562108, 27989131]; diethylstilbestrol [PMID 36621641]; irinotecan [PMID 18927307]; ivermectin [PMID 32959892]; lead(0) [PMID 19921347]; methylarsonous acid [PMID 23487506]; ribonucleotide; theophylline [PMID 18951874]; valproic acid [PMID 23179753].